RRP45 (SGD:S000002688)
Organism: Saccharomyces cerevisiae S288C
Type: Gene Ontology causal activity model

Annotated activities:
- RRP45 acts in nuclear polyadenylation-dependent rRNA catabolic process [PMID 10465791]
- RRP45 acts in U1 snRNA 3'-end processing [PMID 10508172]
- RRP45 has no recorded molecular function [GO_REF:0000015]
- RRP45 acts in U4 snRNA 3'-end processing [PMID 10508172]
- RRP45 acts in exonucleolytic trimming to generate mature 3'-end of 5.8S rRNA from tricistronic rRNA transcript (SSU-rRNA, 5.8S rRNA, LSU-rRNA) [PMID 10508172]
- RRP45 acts in TRAMP-dependent tRNA surveillance pathway [PMID 15828860]
- RRP45 acts in U5 snRNA 3'-end processing [PMID 10508172]
Other statements:
- RRP45 (located in nucleolus) [PMID 16541108]
- RRP45 (part of cytoplasmic exosome (RNase complex)) [PMID 10465791]
- RRP45 (part of nuclear exosome (RNase complex)) [PMID 10465791]
- cytoplasmic exosome (RNase complex)
- exonucleolytic trimming to generate mature 3'-end of 5.8S rRNA from tricistronic rRNA transcript (SSU-rRNA, 5.8S rRNA, LSU-rRNA)
- nuclear exosome (RNase complex)